Deslanoside
KEGG compound C12669

Properties
  Formula: C47H74O19
  Exact mass: 942.4824
  Mol weight: 943.0791

Classification
  Glycosides > O-glycosides > Cardiac glycosides

Comment
  Same as: D01240

Cross-references
  CAS: 17598-65-1
  PubChem: 583059
